S-nitro-N-acetylpenicillamine
Oryctolagus cuniculus, Comparative Toxicogenomics Database, MeSH C110881

S-nitro-N-acetylpenicillamine results in increased expression of protein:
- PTGS2 (PMID 10894794)
